Gluconeogenesis in Oleidesulfovibrio alaskensis (strain ATCC BAA-1058 / DSM 17464 / G20) (Desulfovibrio alaskensis)

Class: Carbohydrate biosynthesis

Member: Fructose-1,6-bisphosphatase class 1, gene fbp (Dde_2069), UniProt Q30ZN0, EC 3.1.3.11
  beta-D-fructose 1,6-bisphosphate + H2O = beta-D-fructose 6-phosphate + phosphate [RHEA:11064]
  Cofactors: Mg(2+)
  Location: Cytoplasm
  Evidence for the pathway: by sequence model
Member: Triosephosphate isomerase, gene tpiA (Dde_1989), UniProt Q30ZW0, EC 5.3.1.1
  D-glyceraldehyde 3-phosphate = dihydroxyacetone phosphate [RHEA:18585]
  Location: Cytoplasm
  Function: Involved in the gluconeogenesis. Catalyzes stereospecifically the conversion of dihydroxyacetone phosphate (DHAP) to D-glyceraldehyde-3-phosphate (G3P).
  Evidence for the pathway: by sequence model
